Organism: Saccharomyces cerevisiae S288C

Components:
1. manganese(2+) (CHEBI:29035), 2 copies
2. GAC1 (Serine/threonine-protein phosphatase 1 regulatory subunit GAC1, UniProt P28006)
3. GLC7 (Serine/threonine-protein phosphatase PP1-2, UniProt P32598), 1 copy

EC: 3.1.3.16
Evidence: biological system reconstruction evidence based on inference from background scientific knowledge used in manual assertion (ECO:0005547)
References: PMID 11459182

Complex: GAC1-GLC7 phosphatase complex
Complex Portal accession: CPX-1231

Protein phosphatase complex that potentially controls glycogen synthesis by regulating the phosphorylation state of glycogen synthase, GSY2.

Gene Ontology: protein serine/threonine phosphatase activity (GO:0004722); protein phosphatase type 1 complex (GO:0000164); regulation of glycogen biosynthetic process (GO:0005979)